One subsystem of Haiman2020 Functional enzyme states in the E.coli glycolytic proteome metabolic model (BioModels MODEL2012150003), a genome-scale metabolic model of Escherichia coli: 3 reactions and 1 gene.

- E_ENO + D-Glycerate-2-phosphate <-> E_ENO_c_2pg in the cytosol. ENO1, encoded by b2779.
- E_ENO_c_2pg <-> E_ENO_c_pep in the cytosol. ENO3, encoded by b2779.
- E_ENO_c_pep <-> E_ENO + Phosphoenolpyruvate in the cytosol. ENO2, encoded by b2779.

Subsystem: ENO enzyme module reactions